3-(4-methylsulfonylphenyl)-4-phenyl-5-trifluoromethylisoxazole
organism not stated, Comparative Toxicogenomics Database, MeSH C501048

3-(4-methylsulfonylphenyl)-4-phenyl-5-trifluoromethylisoxazole results in decreased activity of protein:
- PTGS2 (PMID 16391822)
